Pathway figure: Long Non-coding RNA HOTAIR in Central Nervous System Disorders: New Insights in Pathogenesis, Diagnosis, and Therapeutic Potential
Paper: Long Non-coding RNA HOTAIR in Central Nervous System Disorders: New Insights in Pathogenesis, Diagnosis, and Therapeutic Potential. Jialu Wang, et al. Front Mol Neurosci. 2022;15:949095. PMC9259972, F2
Candidate Homo sapiens genes, from OCR of the figure and alias matching: ATG10, NLRP3, RAB3IP, LRRK2, HOTAIR, BAX, EZH2, CDK5R1, IL1B, BDNF, MYD88

Caption: Overexpressed HOTAIR is involved in the pathogenesis of CNS disorders by sponging miRNAs, inducing apoptosis, promoting microglia activation and neuroinflammation, enhancing oxidative stress, and inhibiting Bdnf transcription. (i) Parkinson’s disease: HOTAIR acts as competing endogenous RNA by sponging miR-211-3p, miR-874-5p, miR-326, and miR-126-5p. HOTAIR also induces apoptosis by inhibiting SSTR1 or promoting LRRK2 expression. (ii) Ischemic stroke: Overexpressed HOTAIR acts as competing endogenous RNA by sponging miR-148a-3p to upregulate STAT3; promoting microglia activation and the release of pro-inflammatory factors; and upregulating EZH2, also a pathway regulated by HOTAIR to activate microglia. HOTAIR promotes apoptosis by upregulating Bax, Caspase-3, and NOX2, as well as by downregulating Bcl-2 expression. (iii) Alzheimer’s disease: Overexpressed HOTAIR acts as competing endogenous RNA by sponging miR-15/107, miR-130a-3p, and miR-129-5p to promote apoptosis, oxidative stress, and neuroinflammation. HOTAIR is also involved in the pathogenesis of AD by inhibiting Bdnf transcription. (iv) Multiple sclerosis: Overexpressed HOTAIR sponges miR-136-5p to promote microglia activation, release of TNF-α and IFN-γ, and upregulate c-Myc expression. (v) Traumatic brain injury: Overexpressed HOTAIR inhibits MYD88 ubiquitination to repress microglial activation. Red and green fonts represent high and low expression, respectively.
